The Role of Notch Signaling in Colon Homeostasis and Carcinogenesis
The Role of Notch Signaling in Colon Homeostasis and Carcinogenesis. Shingo Miyamoto, et al. Cancer Sci. ;102(11):1938-1942. PMC3200455, F1

Within the epithelium of the normal colonic mucosa, stem cells are located at the base of the crypts. Following asymmetric division, the daughter cells undergo differentiation and migrate upwards to give rise to transient amplifying cells and terminally differentiated cells. Colonic stem cells generate three types of differentiated cells; the absorptive columnar cells, the hormone-producing enteroendocrine cells, and the mucus-secreting goblet cells. Pericryptal myofibroblasts surround the crypt base, which is thought to comprise a stem cell ‘niche’. These cells regulate epithelial stem cell function by paracrine secretion of growth factors and cytokines. Notch activation is observed within the proliferative zone located within the lower region of the crypt. Meanwhile, KLF4 is expressed in the differentiated epithelial cells at the top half of the crypt. Since Hes 1, the direct transcriptional target of Notch, is a transcriptional repressor of KLF4, it is generally assumed that the KLF4 expression is restricted to the differentiated cryptal cells.

Text mining of the figure suggests these Homo sapiens genes: HES1, KLF4, NOTCH1, NOTCH3, NOTCH4, NOTCH2
